Propanoate degradation in Bradyrhizobium diazoefficiens (strain JCM 10833 / BCRC 13528 / IAM 13628 / NBRC 14792 / USDA 110)

Class: Organic acid metabolism

Member: Aconitate hydratase A, gene acnA (bll0466), UniProt P70920, EC 4.2.1.3, 4.2.1.99
  citrate = D-threo-isocitrate [RHEA:10336]
  (2S,3R)-3-hydroxybutane-1,2,3-tricarboxylate = 2-methyl-cis-aconitate + H2O [RHEA:17941]
  Cofactors: [4Fe-4S] cluster
  Evidence for the pathway: curator inference
